microRNA: hsa-miR-6843-3p
Species: Homo sapiens
Database: miRTarBase
Content: experimentally tested microRNA to target interactions; genes are those of the organism named

Weak evidence from HITS-CLIP, PMID 19536157 (18):
ZNF669, KLHL36, PSMB2, MOGAT1, SV2B, TFAP2B, NDUFV3, SKOR1, STK24, LYRM7, SIRPB2, ULK2, CRAMP1, ZCCHC8, C19orf47, BKGD, NEK8, SMG1

Weak evidence from HITS-CLIP, PMID 21572407 (5):
DVL3, FANCC, PRXL2A, VHLL, ZNF432

Weak evidence from HITS-CLIP, PMID 22927820 (3):
NT5C2, ZSCAN2, F2R

Weak evidence from HITS-CLIP, PMID 23313552 (17):
ATP1B3, ATP6AP1, BACE2, CDK9, CFAP107, ENAH, ERBIN, HEATR5A, IYD, LARS1, MAP4K2, MRPL37, NIP7, ORMDL2, TRAT1, TRPM7, VMA12

Weak evidence from HITS-CLIP, PMID 23824327 (136):
- NIFK (nucleolar protein interacting with the FHA domain of MKI67)
- TAS2R5 (taste 2 receptor member 5)
- ZMYM1 (zinc finger MYM-type containing 1)
- SLC35F5 (solute carrier family 35 member F5)
- SHE (Src homology 2 domain containing E)
- LRRD1 (leucine rich repeats and death domain containing 1)
- KLB (klotho beta)
- MOB4 (MOB family member 4, phocein)
- SLC4A1 (solute carrier family 4 member 1 (Diego blood group))
- RSBN1L (round spermatid basic protein 1 like)
- DNAAF10 (dynein axonemal assembly factor 10)
- MYO5A (myosin VA)
- MMAB (metabolism of cobalamin associated B)
- ARPC2 (actin related protein 2/3 complex subunit 2)
- SS18L1 (SS18L1 subunit of BAF chromatin remodeling complex)
- ABL2 (ABL proto-oncogene 2, non-receptor tyrosine kinase)
- HES2 (hes family bHLH transcription factor 2)
- EIF4E (eukaryotic translation initiation factor 4E)
- FAXC (failed axon connections homolog, metaxin like GST domain containing)
- UBN2 (ubinuclein 2)
- SGSM1 (small G protein signaling modulator 1)
- KIF1B (kinesin family member 1B)
- BCL2L15 (BCL2 like 15)
- HRH4 (histamine receptor H4)
- TIMM29 (translocase of inner mitochondrial membrane 29)
- SGTB (small glutamine rich tetratricopeptide repeat co-chaperone beta)
- ZNF554 (zinc finger protein 554)
- MYO6 (myosin VI)
- PSMD1 (proteasome 26S subunit, non-ATPase 1)
- FAM9B (family with sequence similarity 9 member B)
- HYCC2 (hyccin PI4KA lipid kinase complex subunit 2)
- IRGQ (immunity related GTPase Q)
- TSPYL1 (TSPY like 1)
- DEGS1 (delta 4-desaturase, sphingolipid 1)
- PCBD2 (pterin-4 alpha-carbinolamine dehydratase 2)
- POLR3A (RNA polymerase III subunit A)
- TXNRD3 (thioredoxin reductase 3)
- AGO3 (argonaute RISC catalytic component 3)
- SGK3 (serum/glucocorticoid regulated kinase family member 3)
- TTC31 (tetratricopeptide repeat domain 31)
- ERVMER34-1 (endogenous retrovirus group MER34 member 1, envelope)
- XIAP (X-linked inhibitor of apoptosis)
- CAPZA2 (capping actin protein of muscle Z-line subunit alpha 2)
- TRIM65 (tripartite motif containing 65)
- RRAGC (Ras related GTP binding C)
- ZNF576 (zinc finger protein 576)
- APOBEC3A (apolipoprotein B mRNA editing enzyme catalytic subunit 3A)
- C22orf39 (chromosome 22 open reading frame 39)
- CHCHD5 (coiled-coil-helix-coiled-coil-helix domain containing 5)
- ALDOA (aldolase, fructose-bisphosphate A)
- CD96 (CD96 molecule)
- FBXL2 (F-box and leucine rich repeat protein 2)
- ENSA (endosulfine alpha)
- MPV17L (MPV17 mitochondrial inner membrane protein like)
- FGFR1OP2 (FGFR1 oncogene partner 2)
- SPPL3 (signal peptide peptidase like 3)
- SMCR8 (SMCR8-C9orf72 complex subunit)
- PARP2 (poly(ADP-ribose) polymerase 2)
- LZIC (leucine zipper and CTNNBIP1 domain containing)
- NUP62 (nucleoporin 62)
- TLR6 (toll like receptor 6)
- WDR5B (WD repeat domain 5B)
- NPHP1 (nephrocystin 1)
- HAUS2 (HAUS augmin like complex subunit 2)
- POLM (DNA polymerase mu)
- ZNF786 (zinc finger protein 786)
- DDX19B (DEAD-box helicase 19B)
- C20orf144 (chromosome 20 open reading frame 144)
- GCLM (glutamate-cysteine ligase modifier subunit)
- YME1L1 (YME1 like 1 ATPase)
- MCTS1 (MCTS1 re-initiation and release factor)
- PIGO (phosphatidylinositol glycan anchor biosynthesis class O)
- SEC14L4 (SEC14 like lipid binding 4)
- HM13 (histocompatibility minor 13)
- LMOD3 (leiomodin 3)
- ZNF34 (zinc finger protein 34)
- SH3D19 (SH3 domain containing 19)
- PHLDA3 (pleckstrin homology like domain family A member 3)
- NFKBID (NFKB inhibitor delta)
- CCDC69 (coiled-coil domain containing 69)
- CCNI (cyclin I)
- NIPAL3 (NIPA like domain containing 3)
- PLIN3 (perilipin 3)
- MSRB3 (methionine sulfoxide reductase B3)
- OSTF1 (osteoclast stimulating factor 1)
- RNF19B (ring finger protein 19B)
- BLOC1S6 (biogenesis of lysosomal organelles complex 1 subunit 6)
- CCN6 (cellular communication network factor 6)
- LIPG (lipase G, endothelial type)
- KIR3DX1 (killer cell immunoglobulin like receptor, three Ig domains X1 (pseudogene))
- GRID1 (glutamate ionotropic receptor delta type subunit 1)
- SLC35F6 (solute carrier family 35 member F6)
- ICA1L (islet cell autoantigen 1 like)
- HFE (homeostatic iron regulator)
- ISG20L2 (interferon stimulated exonuclease gene 20 like 2)
- NPHP3 (nephrocystin 3)
- SCIMP (SLP adaptor and CSK interacting membrane protein)
- YIPF4 (Yip1 domain family member 4)
- ATXN3 (ataxin 3)
- ABHD15 (abhydrolase domain containing 15)
- PRR13 (proline rich 13)
- CHCT1 (CHD1 helical C-terminal domain containing 1)
- RHCG (Rh family C glycoprotein)
- TMEM154 (transmembrane protein 154)
- TIMM10 (translocase of inner mitochondrial membrane 10)
- KLHDC8A (kelch domain containing 8A)
- LMBR1L (limb development membrane protein 1 like)
- LRPAP1 (LDL receptor related protein associated protein 1)
- PPP1R3B (protein phosphatase 1 regulatory subunit 3B)
- WNT7B (Wnt family member 7B)
- GLTP (glycolipid transfer protein)
- TTPAL (alpha tocopherol transfer protein like)
- UQCRB (ubiquinol-cytochrome c reductase binding protein)
- TRMT10C (tRNA methyltransferase 10C, mitochondrial RNase P subunit)
- STOML1 (stomatin like 1)
- MTRNR2L5 (MT-RNR2 like 5 (pseudogene))
- ZMAT4 (zinc finger matrin-type 4)
- AOPEP (aminopeptidase O (putative))
- WDR91 (WD repeat domain 91)
- ZNF285 (zinc finger protein 285)
- CYTIP (cytohesin 1 interacting protein)
- TMEM132B (transmembrane protein 132B)
- C8orf44-SGK3 (C8orf44-SGK3 readthrough)
- DCUN1D2 (defective in cullin neddylation 1 domain containing 2)
- SLC28A1 (solute carrier family 28 member 1)
- PBOV1 (prostate and breast cancer overexpressed 1)
- KIF1C (kinesin family member 1C)
- MYADM (myeloid associated differentiation marker)
- CYCS (cytochrome c, somatic)
- HSPE1-MOB4 (HSPE1-MOB4 readthrough)
- CHST3 (carbohydrate sulfotransferase 3)
- MAN2A2 (mannosidase alpha class 2A member 2)
- RABGAP1L (RAB GTPase activating protein 1 like)
- CWF19L1 (CWF19 like cell cycle control factor 1)
- MRPS10 (mitochondrial ribosomal protein S10)
- TOMM40 (translocase of outer mitochondrial membrane 40)

Weak evidence from HITS-CLIP, PMID 27418678 (4):
- PIAS2 (protein inhibitor of activated STAT 2)
- POU2F2 (POU class 2 homeobox 2)
- ZNF446 (zinc finger protein 446)
- ZNF584 (zinc finger protein 584)

Weak evidence from PAR-CLIP, HITS-CLIP, PMID 21572407 (1):
- NUCB1 (nucleobindin 1)

Weak evidence from PAR-CLIP, PMID 20371350 (2):
C11orf24, MTMR3

Weak evidence from PAR-CLIP, PMID 21572407 (3):
SUMO2, ZNF585B, YIPF6

Weak evidence from PAR-CLIP, PMID 22012620 (10):
- CRISPLD2 (cysteine rich secretory protein LCCL domain containing 2)
- POU5F1B (POU class 5 homeobox 1B)
- UBA5 (ubiquitin like modifier activating enzyme 5)
- CHRNB1 (cholinergic receptor nicotinic beta 1 subunit)
- VN1R1 (vomeronasal 1 receptor 1)
- CNGB1 (cyclic nucleotide gated channel subunit beta 1)
- CYP20A1 (cytochrome P450 family 20 subfamily A member 1)
- PPIC (peptidylprolyl isomerase C)
- OMD (osteomodulin)
- SLC25A16 (solute carrier family 25 member 16)

Weak evidence from PAR-CLIP, PMID 22100165 (1):
CACNG8

Weak evidence from PAR-CLIP, PMID 22291592 (2):
DUSP18, RNF213

Weak evidence from PAR-CLIP, PMID 23446348 (12):
ABRAXAS1 ATCAY FBXO17 H2AC20 NAA50 NLGN4X ORAI2 SBNO1 SRSF10 TRIM72 UBA2 ZNF665

Weak evidence from PAR-CLIP, PMID 23592263 (7):
CCND1 CELF1 IFRD1 KLF10 NR1D2 PCSK2 RCSD1

Weak evidence from PAR-CLIP, PMID 26701625 (4):
MTSS2 TPM3 VASH1 ZNF704
